A drug

Properties
  Formula: C28H36N6O3. (C7H6O4)2
  Exact mass: 812.3381
  Mol weight: 812.86

Efficacy
  Antineoplastic, Isocitrate dehydrogenase 1 inhibitor

Targets
  IDH1

Pathways of the targets
  Citrate cycle (TCA cycle) (hsa00020)
  2-Oxocarboxylic acid metabolism (hsa01210)
  Peroxisome (hsa04146)
  Central carbon metabolism in cancer (hsa05230)

Class
  Unclassified
  DG03328  Isocitrate dehydrogenase inhibitor

Name of this drug: Crelosidenib gentisate (USAN)
KEGG drug D12717

Classification
  Drug groups > Unclassified > DG03328  Isocitrate dehydrogenase inhibitor > DG03277  Crelosidenib
  Target-based classification of drugs > Enzymes > Oxidoreductases (EC1) > Dehydrogenases > IDH1

Comment
  Chemical structure group: DG03277

Cross-references
  PubChem: 497621130
